krt17 (ZFIN:ZDB-GENE-060503-86)
Organism: Danio rerio
Type: Gene Ontology causal activity model

Annotated activities:
- krt17 acts causally upstream of or within fin regeneration [expression pattern: PMID 22278371]